# FAM204A
Organism: Homo sapiens
Identifier: Q9H8W3
Protein name: Protein FAM204A

Regulation collected from pathway and interaction resources:
- Binding partners, no direction known: SMYD1 [HuRI, IntAct; PMID 23455924, 32296183]

Intercellular roles and location: intracellular